ModelSEED biochemistry: EC 2.4.1 (part 10 of 14)

1594 reactions.

UDPglucose:(S)-4-hydroxymandelonitrile beta-D-glucosyltransferase (rxn06822): UDP-glucose + Cyanohydrin <=> UDP + H+ + Cyanoglycoside. EC 2.4.1.178, 2.4.1.63, 2.4.1.85; KEGG R04948
UDPglucose:4-hydroxymandelonitrile glucosyltransferase (rxn15358): UDP-glucose + (S)-4-Hydroxymandelonitrile <=> UDP + H+ + Taxiphyllin. EC 2.4.1.178; dG'0 -2.0 +/- 0.6 kcal/mol (eQuilibrator); KEGG R02709; MetaCyc 2.4.1.178-RXN; also called UDP-glucose:4-hydroxymandelonitrile glucosyltransferase; cyanohydrin glucosyltransferase; hydroxymandelonitrile glucosyltransferase; uridine diphosphoglucose-cyanohydrin glucosyltransferase
UDP-glucose:4-hydroxymandelonitrile glucosyltransferase (rxn17544): (S)-4-Hydroxymandelonitrile + UDP-GLUCOSE <=> UDP + H+ + Taxiphyllin. EC 2.4.1.178; dG'0 -2.6 +/- 0.5 kcal/mol (eQuilibrator); MetaCyc 2.4.1.178-RXN; also called cyanohydrin glucosyltransferase; hydroxymandelonitrile glucosyltransferase; uridine diphosphoglucose-cyanohydrin glucosyltransferase
UDPglucose:(S)-4-hydroxymandelonitrile beta-D-glucosyltransferase (rxn32733): UDP-glucose + Cyanohydrin <=> UDP + H+ + Cyanoglycoside. EC 2.4.1.178, 2.4.1.63, 2.4.1.85; KEGG R04948; obsolete duplicate of rxn06822, rxn32734
UDPglucose:(S)-4-hydroxymandelonitrile beta-D-glucosyltransferase (rxn32734): UDP-glucose + Cyanohydrin <=> UDP + H+ + Cyanoglycoside. EC 2.4.1.178, 2.4.1.63, 2.4.1.85; KEGG R04948; obsolete duplicate of rxn06822, rxn32733
unnamed reaction (rxn43840): UDP-glucose + (R)-4-hydroxymandelonitrile <=> UDP + H+ + Taxiphyllin. EC 2.4.1.178; dG'0 -2.0 +/- 0.6 kcal/mol (eQuilibrator); MetaCyc 2.4.1.178-RXN
UDPgalactose:D-galactosyl-1,4-beta-D-glucosyl-R beta-1,3-galactosyltransferase (rxn06690): UDP-galactose + D-Galactosyl-1,4-beta-D-glucosyl-R <=> UDP + H+ + D-Galactosyl-1,3-beta-D-galactosyl-1,4-beta-D-glucosyl-R. EC 2.4.1.179; KEGG R04431; MetaCyc 2.4.1.179-RXN; also called UDP-alpha-D-galactose:D-galactosyl-(1->4)-beta-D-glucosyl-R 3-beta-galactosyltransferase; UDP-galactose:D-galactosyl-(1->4)-beta-D-glucosyl-R 3-beta-galactosyltransferase; UDP-galactose:D-galactosyl-1,4-beta-D-glucosyl-R beta-1,3-galactosyltransferase; UDPgalactose:D-galactosyl-1,4-beta-D-glucosyl-R
unnamed reaction (rxn42341): D-Galactosyl-1,4-beta-D-glucosyl-R + UDP-D-galactopyranose <=> UDP + H+ + D-Galactosyl-1,3-beta-D-galactosyl-1,4-beta-D-glucosyl-R. EC 2.4.1.179; MetaCyc 2.4.1.179-RXN; Rhea 18413, 18414, 18415, 18416
UDP-N-acetyl-beta-D-mannosaminouronate:lipopolysaccharide N-acetyl-beta-D-mannosaminouronoyltransferase (rxn06705): UDP-N-acetyl-beta-D-mannosaminouronate + LPS <=> UDP + N-Acetyl-beta-D-mannosaminouronosyl-1,4-lipopolysaccharide. EC 2.4.1.180; KEGG R04477; also called N-acetyl-beta-D-mannosaminouronoyltransferase; UDP-N-acetyl-beta-D-mannosaminouronate:lipopolysaccharide; not balanced as written (CPDFORMERROR)
uridine diphosphoacetylmannosaminuronate-acetylglucosaminylpyrophosphorylundecaprenol acetylmannosaminuronosyltransferase (rxn27413): Undecaprenyl diphospho N-acetyl-glucosamine + UDP-N-acetyl-beta-D-mannosaminouronate <=> UDP + H+ + Undecaprenyl-diphospho-N-acetylglucosamine-N-acetylmannosaminuronate. EC 2.4.1.180; dG'0 -2.0 +/- 0.5 kcal/mol (eQuilibrator); MetaCyc UDPMANACATRANS-RXN; also called ManNAcA transferase; UDP-N-acetyl-beta-D-mannosaminouronate:lipid I N-acetyl-beta-D-mannosaminouronosyltransferase; lipopolysaccharide N-acetylmannosaminouronosyltransferase
UDPglucose:hydroxyanthraquinone O-glucosyltransferase (rxn02874): UDP-glucose + Hydroxyanthraquinone => UDP + H+ + Glucosyloxyanthraquinone. EC 2.4.1.181; dG'0 -18.4 +/- 0.5 kcal/mol (eQuilibrator); KEGG R04108
anthraquinone-specific glucosyltransferase (rxn17545): Hydroxyanthraquinones + UDP-GLUCOSE <=> UDP + A-GLUCOSYLOXYANTHRAQUINONE. EC 2.4.1.181; MetaCyc 2.4.1.181-RXN; also called UDP-glucose:hydroxyanthraquinone O-glucosyltransferase; hydroxyanthraquinone glucosyltransferase; uridine diphosphoglucose-anthraquinone glucosyltransferase; not balanced as written (CPDFORMERROR)
unnamed reaction (rxn41529): UDP-glucose + Hydroxyanthraquinones <=> UDP + A-GLUCOSYLOXYANTHRAQUINONE. EC 2.4.1.181; MetaCyc 2.4.1.181-RXN; not balanced as written (CPDFORMERROR)
UDP-2,3-bis(3-hydroxytetradecanoyl)glucosamine:2,3-bis-(3-hydroxytetradecanoyl)-alpha-D-glucosaminyl-1-phosphate 2,3-bis(3-hydroxytetradecanoyl)-glucosaminyltransferase (rxn03159): UDP-2,3-bis(3-hydroxytetradecanoyl)glucosamine + Lipid X <=> UDP + H+ + Lipid A disaccharide. EC 2.4.1.182; dG'0 -3.6 +/- 0.5 kcal/mol (eQuilibrator); KEGG R04606; MetaCyc LIPIDADISACCHARIDESYNTH-RXN; Rhea 22668, 22669, 22670, 22671; also called UDP-2,3-bis(3-hydroxytetradecanoyl)-beta-D-glucosamine:2,3-bis-(3-; UDP-2,3-bis(3-hydroxytetradecanoyl)glucosamine:2,3-bis-(3-hydroxytetradecanoyl)-beta-D-glucosaminyl-1-phosphate 2,3-bis(3-hydroxytetradecanoyl)-glucosaminyltransferase; hydroxytetradecanoyl)-beta-D-glucosaminyl-1-phosphate; lipid-A-disaccharide synthase
Lipid A disaccaride synthase (rxn30036): UDP-2,3-bis(3-hydroxytetradecanoyl)glucosamine + 2,3-Bis(3-hydroxytetradecanoyl)-beta-D-glucosaminyl 1-phosphate <=> UDP + 2 H+ + Lipid A disaccharide. EC 2.4.1.182; BiGG LPADSS
UDP-glucose:alpha-D-(1-3)-glucan 3-alpha-D-glucosyltransferase (rxn15561): UDP-glucose <=> UDP + 1,3-alpha-D-Glucan. EC 2.4.1.183; KEGG R06045; not balanced as written (MI:H:-1/R:2|CI:-1)
3-beta-D-Galactosyl-1,2-diacylglycerol:mono-beta-D-galactosyldiacyl glycerol beta-D-galactosyltransferase (rxn06702): 2 MGDG <=> 1,2-Diacyl-sn-glycerol + DGDG. EC 2.4.1.184; KEGG R04472; also called 3-beta-D-Galactosyl-1,2-diacylglycerol:mono-beta-D-galactosyldiacyl; glycerol beta-D-galactosyltransferase
Galactolipid galactosyltransferase (rxn22718): 2 D-Galactosyl-12-diacyl-glycerols <=> 1,2-Diacyl-sn-glycerol + CPD-10363. EC 2.4.1.184; MetaCyc RXN-1226; also called Galactolipid:galactolipid galactosyltransferase
Galactolipid galactosyltransferase (rxn22719): 2 D-Galactosyl-12-diacyl-glycerols <=> 1,2-Diacyl-sn-glycerol + CPD-10363. EC 2.4.1.184; MetaCyc RXN-1226; also called Galactolipid:galactolipid galactosyltransferase; obsolete duplicate of rxn22718
beta,beta digalactosyldiacylglycerol galactosyltransferase (rxn25788): CPD-10363 + D-Galactosyl-12-diacyl-glycerols <=> 1,2-Diacyl-sn-glycerol + CPD-10364. EC 2.4.1.184; MetaCyc RXN-16634, RXN-9721
beta,beta digalactosyldiacylglycerol galactosyltransferase (rxn25789): CPD-10363 + D-Galactosyl-12-diacyl-glycerols <=> 1,2-Diacyl-sn-glycerol + CPD-10364. EC 2.4.1.184; MetaCyc RXN-16634, RXN-9721; obsolete duplicate of rxn25788
3-(beta-D-galactosyl)-1,2-diacyl-sn-glycerol:3-(beta-D-galactosyl)-1,2-diacyl-sn-glycerol beta-D-galactosyltransferase (rxn25955): 2 D-Galactosyl-12-diacyl-glycerols <=> 1,2-Diacyl-sn-glycerol + Galactosyl-galactosyl-diacyl-glycerols. EC 2.4.1.184; MetaCyc RXN-9977; also called 3-(beta-D-galactosyl)-1,2-diacyl-sn-glycerol:mono-3-(beta-D-galactosyl)-1,2-diacyl-sn-glycerol beta-D-galactosyltransferase; DGDG synthase (ambiguous); GGGT; digalactosyldiacylglycerol synthase (ambiguous)
UDPglucose:flavanone 7-O-beta-D-glucosyltransferase (rxn02074): UDP-glucose + Naringenin => UDP + H+ + Prunin. EC 2.4.1.185; dG'0 -18.3 +/- 0.5 kcal/mol (eQuilibrator); KEGG R02897; MetaCyc RXN-5381; Rhea 65152, 65153, 65154, 65155
UDP-glucose:flavanone 7-O-beta-D-glucosyltransferase (rxn05077): UDP-glucose + Flavanone => UDP + Flavanone 7-O-glucoside. EC 2.4.1.185; KEGG R07333; not balanced as written (MI:H:-1/O:1|CI:-1)
UDP-glucose:flavanone 7-O-beta-D-glucosyltransferase (rxn07811): UDP-glucose + Hesperetin => UDP + H+ + Hesperetin 7-O-glucoside. EC 2.4.1.185; dG'0 -18.3 +/- 0.5 kcal/mol (eQuilibrator); KEGG R08021; Rhea 65244, 65245, 65246, 65247
UDP-glucose:flavanone 7-O-beta-D-glucosyltransferase (rxn15671): UDP-glucose + (2S)-Flavanone => UDP + Flavanone 7-O-glucoside. EC 2.4.1.185; KEGG R07333; not balanced as written (MI:H:-1/O:1|CI:-1)
UDP-glucose:flavanone 7-O-beta-D-glucosyltransferase (rxn17547): FLAVANONES + UDP-GLUCOSE <=> UDP + FLAVANONE-7-O-GLUCOSIDES. EC 2.4.1.185; MetaCyc 2.4.1.185-RXN; also called flavanone 7-O-beta-glucosyltransferase; hesperetin 7-O-glucosyl-transferase; naringenin 7-O-glucosyltransferase; uridine diphosphoglucose-flavanone 7-O-glucosyltransferase; not balanced as written (MI:H:9/O:1/R:-10|CI:-1)
RXN-5381.c (rxn24069): Naringenin + UDP-GLUCOSE => UDP + H+ + Prunin. EC 2.4.1.185; dG'0 -19.0 +/- 0.4 kcal/mol (eQuilibrator); MetaCyc RXN-5381
RXN-7755.c (rxn24425): Hesperetin + UDP-GLUCOSE => UDP + H+ + hesperitin-7-O-beta-D-glucoside. EC 2.4.1.185; dG'0 -19.0 +/- 0.4 kcal/mol (eQuilibrator); MetaCyc RXN-7755
RXN-7755.c.metaexp.CPD-12575 (rxn37292): UDP-glucose + Hesperetin => UDP + H+ + hesperitin-7-O-beta-D-glucoside. EC 2.4.1.185; dG'0 -18.3 +/- 0.5 kcal/mol (eQuilibrator); MetaCyc RXN-7755
unnamed reaction (rxn41850): UDP-glucose + FLAVANONES <=> UDP + FLAVANONE-7-O-GLUCOSIDES. EC 2.4.1.185; MetaCyc 2.4.1.185-RXN; not balanced as written (MI:H:9/O:1/R:-10|CI:-1)
UDP-alpha-D-glucose:glycogenin alpha-D-glucosyltransferase (rxn06453): UDP-glucose + Glycogenin <=> UDP + H+ + alpha-D-Glucosylglycogenin. EC 2.4.1.186; KEGG R03681
glycogenin (rxn19861): GLYCOGENIN + UDP-GLUCOSE <=> UDP + H+ + GLUCOSYL-GLYCOGENIN. EC 2.4.1.186; MetaCyc GLYCOGENIN-GLUCOSYLTRANSFERASE-RXN; also called UDP-alpha-D-glucose:glycogenin alpha-D-glucosyltransferase; UDP-glucose:glycogenin glucosyltransferase; glycogenin glucosyltransferase; priming glucosyltransferase
RXN-7667.c (rxn24364): GLUCOSYL-GLYCOGENIN + UDP-GLUCOSE <=> UDP + H+ + (1,4-alpha-D-glucosyl)n-glucosyl glucogenin. EC 2.4.1.186; MetaCyc RXN-7667
GLYCOGENIN-GLUCOSYLTRANSFERASE-RXN.e (rxn38126): GLYCOGENIN + UDP-GLUCOSE <=> UDP + H+ + GLUCOSYL-GLYCOGENIN. EC 2.4.1.186; MetaCyc GLYCOGENIN-GLUCOSYLTRANSFERASE-RXN; also called UDP-alpha-D-glucose:glycogenin alpha-D-glucosyltransferase; UDP-glucose:glycogenin glucosyltransferase; glycogenin; glycogenin glucosyltransferase; obsolete duplicate of rxn19861, rxn38127, rxn38128
GLYCOGENIN-GLUCOSYLTRANSFERASE-RXN.g (rxn38127): GLYCOGENIN + UDP-GLUCOSE <=> UDP + H+ + GLUCOSYL-GLYCOGENIN. EC 2.4.1.186; MetaCyc GLYCOGENIN-GLUCOSYLTRANSFERASE-RXN; also called UDP-alpha-D-glucose:glycogenin alpha-D-glucosyltransferase; UDP-glucose:glycogenin glucosyltransferase; glycogenin; glycogenin glucosyltransferase; obsolete duplicate of rxn19861, rxn38126, rxn38128
GLYCOGENIN-GLUCOSYLTRANSFERASE-RXN.w (rxn38128): GLYCOGENIN + UDP-GLUCOSE <=> UDP + H+ + GLUCOSYL-GLYCOGENIN. EC 2.4.1.186; MetaCyc GLYCOGENIN-GLUCOSYLTRANSFERASE-RXN; also called UDP-alpha-D-glucose:glycogenin alpha-D-glucosyltransferase; UDP-glucose:glycogenin glucosyltransferase; glycogenin; glycogenin glucosyltransferase; obsolete duplicate of rxn19861, rxn38126, rxn38127
RXN-7667.e (rxn38421): GLUCOSYL-GLYCOGENIN + UDP-GLUCOSE <=> UDP + H+ + (1,4-alpha-D-glucosyl)n-glucosyl glucogenin. EC 2.4.1.186; MetaCyc RXN-7667; obsolete duplicate of rxn24364, rxn38422, rxn38423
RXN-7667.g (rxn38422): GLUCOSYL-GLYCOGENIN + UDP-GLUCOSE <=> UDP + H+ + (1,4-alpha-D-glucosyl)n-glucosyl glucogenin. EC 2.4.1.186; MetaCyc RXN-7667; obsolete duplicate of rxn24364, rxn38421, rxn38423
RXN-7667.w (rxn38423): GLUCOSYL-GLYCOGENIN + UDP-GLUCOSE <=> UDP + H+ + (1,4-alpha-D-glucosyl)n-glucosyl glucogenin. EC 2.4.1.186; MetaCyc RXN-7667; obsolete duplicate of rxn24364, rxn38421, rxn38422
unnamed reaction (rxn41448): UDP-glucose + GLYCOGENIN <=> UDP + H+. EC 2.4.1.186; MetaCyc GLYCOGENIN-GLUCOSYLTRANSFERASE-RXN; not balanced as written (MI:C:-15/H:-20/N:-1/O:-7/R:-2|CI:-1)
UDP-N-acetyl-D-mannosamine:N-acetyl-beta-D-glucosaminyldiphosphoundecaprenol beta-1,4-N-acetylmannosaminyltransferase (rxn03852): UDP-N-acetyl-D-mannosamine + Undecaprenyl diphospho N-acetyl-glucosamine <=> UDP + H+ + N-Acetyl-beta-D-mannosaminyl-1,4-N-acetyl-D- glucosaminyldiphosphoundecaprenol. EC 2.4.1.187; dG'0 -2.1 +/- 0.5 kcal/mol (eQuilibrator); KEGG R05566; MetaCyc TEICHOICSYN2-RXN; Rhea 16053, 16054, 16055, 16056; also called N-acetylglucosaminyldiphosphoundecaprenol N-acetyl-beta-D-mannosaminyltransferase; N-acetylmannosaminyltransferase; UDP-N-acetyl-D-mannosamine:N-acetyl-beta-D-; UDP-N-acetyl-D-mannosamine:N-acetyl-beta-D-glucosaminyldiphosphoundecaprenol 4-beta-N-acetylmannosaminyltransferase
R06047 (rxn04130): UDP-glucose + Undecaprenyl diphospho N-acetyl-glucosamine <=> UDP + H+ + beta-D-Glucosyl-1,4-N-acetyl-D-glucosaminyldiphosphoundecaprenol. EC 2.4.1.188; dG'0 -1.4 +/- 0.6 kcal/mol (eQuilibrator); KEGG R06047, R06062; MetaCyc 2.4.1.188-RXN; Rhea 20952, 20953, 20954, 20955; also called N-acetylglucosaminyldiphosphoundecaprenol glucosyltransferase; UDP-D-glucose:N-acetylglucosaminyl pyrophosphorylundecaprenol glucosyltransferase; UDP-glucose:N-acetyl-D-glucosaminyldiphosphoundecaprenol 4-beta-D-glucosyltransferase; uridine diphosphoglucose-acetylglucosaminylpyrophosphorylundecaprenol glucosyltransferase
N-acetylglucosaminyldiphosphoundecaprenol glucosyltransferase (rxn17548): Undecaprenyl diphospho N-acetyl-glucosamine + UDP-GLUCOSE <=> UDP + H+ + beta-D-Glucosyl-1,4-N-acetyl-D-glucosaminyldiphosphoundecaprenol. EC 2.4.1.188; dG'0 -2.1 +/- 0.5 kcal/mol (eQuilibrator); MetaCyc 2.4.1.188-RXN; also called UDP-D-glucose:N-acetylglucosaminyl pyrophosphorylundecaprenol glucosyltransferase; UDP-glucose:N-acetyl-D-glucosaminyldiphosphoundecaprenol 4-beta-D-glucosyltransferase; uridine diphosphoglucose-acetylglucosaminylpyrophosphorylundecaprenol glucosyltransferase
UDPglucuronate:luteolin 7-O-glucuronosyltransferase (rxn02563): UDPglucuronate + Luteolin <=> UDP + Luteolin 7-O-glucuronide. EC 2.4.1.189; KEGG R03589; MetaCyc LUTEOLIN-7-O-GLUCORONOSYLTRANSFERASE-RXN; Rhea 10568, 10569, 10570, 10571; also called LGT; UDP-glucuronate:luteolin 7-O-glucuronosyltransferase; luteolin 7-O-glucuronosyltransferase; uridine diphosphoglucuronate-luteolin 7-O-glucuronosyltransferase
UDP-glucuronate:luteolin-7-O-beta-D-glucuronide 2''-O-glucuronosyltransferase (rxn04642): UDPglucuronate + Luteolin 7-O-glucuronide <=> UDP + H+ + Luteolin 7-O-beta-D-diglucuronide. EC 2.4.1.190; KEGG R06827; MetaCyc 2.4.1.190-RXN; Rhea 14149, 14150, 14151, 14152; also called 2''-O-glucuronosyltransferase; LMT; UDP-glucuronate:luteolin 7-O-glucuronide-glucuronosyltransferase; UDP-glucuronate:luteolin-7-O-beta-D-glucuronide
UDP-glucuronate:luteolin-7-O-beta-D-diglucuronide 4'-O-glucuronosyltransferase (rxn04643): UDPglucuronate + Luteolin 7-O-beta-D-diglucuronide => UDP + H+ + Luteolin 7-O-[beta-D-glucuronosyl-(1->2)-beta-D-glucuronide]-4'-O-beta-D- glucuronide. EC 2.4.1.191; dG'0 -17.4 +/- 0.5 kcal/mol (eQuilibrator); KEGG R06828; MetaCyc 2.4.1.191-RXN; Rhea 22116, 22117, 22118, 22119; also called 4'-O-glucuronosyltransferase; LDT; UDP-glucuronate:luteolin 7-O-diglucuronide-glucuronosyltransferase; UDP-glucuronate:luteolin-7-O-beta-D-diglucuronide
UDPglucose:(20S,22S,25S)-22,25-epoxyfurost-5-ene-3beta,26-diol 3-O-beta-D-glucosyltransferase (rxn03143): UDP-glucose + Nuatigenin <=> UDP + H+ + (20S,22S,25S)-22,25-Epoxyfurost-5-ene-3beta,26-diol 3-O-beta-D-glucoside. EC 2.4.1.192; dG'0 -1.4 +/- 0.6 kcal/mol (eQuilibrator); KEGG R04577; MetaCyc 2.4.1.192-RXN; Rhea 19329, 19330, 19331, 19332; also called 3-O-beta-D-glucosyltransferase; UDP-glucose:(20S,22S,25S)-22,25-epoxyfurost-5-ene-3beta,26-diol 3-O-beta-D-glucosyltransferase; UDPglucose:(20S,22S,25S)-22,25-epoxyfurost-5-ene-3beta,26-diol; nuatigenin 3beta-glucosyltransferase
nuatigenin 3beta-glucosyltransferase (rxn17550): Nuatigenin + UDP-GLUCOSE <=> UDP + H+ + (20S,22S,25S)-22,25-Epoxyfurost-5-ene-3beta,26-diol 3-O-beta-D-glucoside. EC 2.4.1.192; dG'0 -2.1 +/- 0.5 kcal/mol (eQuilibrator); MetaCyc 2.4.1.192-RXN; also called UDP-glucose:(20S,22S,25S)-22,25-epoxyfurost-5-ene-3beta,26-diol 3-O-beta-D-glucosyltransferase; uridine diphosphoglucose-nuatigenin glucosyltransferase
UDPglucose:(25S)-5beta-spirostan-3beta-ol 3-O-beta-glucosyltransferase (rxn03029): UDP-glucose + Sarsasapogenin <=> UDP + H+ + (25S)-5beta-Spirostan-3beta-ol 3-O-beta-D-glucoside. EC 2.4.1.193; dG'0 -1.4 +/- 0.6 kcal/mol (eQuilibrator); KEGG R04359; Rhea 14461, 14462, 14463, 14464; also called 3-O-beta-glucosyltransferase; UDPglucose:(25S)-5beta-spirostan-3beta-ol
UDP-glucose:(25S)-5beta-spirostan-3beta-ol 3-O-beta-D-glucosyltransferase (rxn17551): Sarsasapogenin + UDP-GLUCOSE <=> UDP + H+ + (25S)-5beta-spirostan-3beta-ol 3-O-beta-D- glucoside. EC 2.4.1.193; dG'0 -2.1 +/- 0.5 kcal/mol (eQuilibrator); MetaCyc 2.4.1.193-RXN; also called sarsapogenin 3beta-glucosyltransferase; uridine diphosphoglucose-sarsapogenin glucosyltransferase
UDP-glucose:(25S)-5beta-spirostan-3beta-ol 3-O-beta-D-glucosyltransferase (rxn35665): UDP-glucose + Sarsasapogenin <=> UDP + H+ + (25S)-5beta-spirostan-3beta-ol 3-O-beta-D- glucoside. EC 2.4.1.193; dG'0 -1.4 +/- 0.6 kcal/mol (eQuilibrator); MetaCyc 2.4.1.193-RXN; also called sarsapogenin 3beta-glucosyltransferase; uridine diphosphoglucose-sarsapogenin glucosyltransferase
UDP-glucose:4-hydroxybenzoate 4-O-beta-D-glucosyltransferase (rxn00967): UDP-glucose + 4-Hydroxybenzoate => UDP + H+ + 4-(beta-D-Glucosyloxy)benzoate. EC 2.4.1.194; dG'0 -18.4 +/- 0.5 kcal/mol (eQuilibrator); KEGG R01304; MetaCyc 2.4.1.194-RXN; Rhea 15153, 15154, 15155, 15156; also called 4-hydroxybenzoate 4-O-beta-D-glucosyltransferase; HBA glucosyltransferase; PHB glucosyltransferase; PHB-O-glucosyltransferase
HBA glucosyltransferase (rxn17553): 4-Hydroxybenzoate + UDP-GLUCOSE => UDP + H+ + 4-(beta-D-Glucosyloxy)benzoate. EC 2.4.1.194; dG'0 -19.1 +/- 0.4 kcal/mol (eQuilibrator); MetaCyc 2.4.1.194-RXN; also called 4-hydroxybenzoate 4-O-beta-D-glucosyltransferase; PHB glucosyltransferase; PHB-O-glucosyltransferase; UDP-glucose:4-(beta-D-glucopyranosyloxy)benzoic acid glucosyltransferase
UDPglucose:thiohydroximate S-beta-D-glucosyltransferase (rxn02299): UDP-glucose + Phenylthioacetohydroximate <=> UDP + Desulfoglucotropeolin. EC 2.4.1.195; KEGG R03213; MetaCyc 2.4.1.195-RXN; Rhea 13757, 13758, 13759, 13760; also called N-hydroxythioamide S-beta-glucosyltransferase; UDP-glucose:N-hydroxy-2-phenylethanethioamide S-beta-D-glucosyltransferase; UDP-glucose:thiohydroximate S-beta-D-glucosyltransferase; UDPG:thiohydroximate glucosyltransferase
UDP-glucose:N-hydroxy-2-phenylethanethioamide S-beta-D-glucosyltransferase (rxn11701): UDP-glucose + Indolylmethylthiohydroximate <=> UDP + Indolylmethyl-desulfoglucosinolate. EC 2.4.1.195; KEGG R08164; MetaCyc RXN-1442; Rhea 52152, 52153, 52154, 52155; also called S-beta-D-glucosyltransferase; UDP-glucose:N-hydroxy-2-phenylethanethioamide
UDP-glucose:4-methylthiobutylthiohydroximate S-beta-D-glucosyltransferase (rxn14074): UDP-glucose + 4-Methylthiobutylthiohydroximate => UDP + 3-Methylthiopropyl-desulfoglucosinolate. EC 2.4.1.195; KEGG R08668; MetaCyc RXN-2208; also called UDP-glucose:4-methylthiobutylthiohydroximateS-beta-D-glucosyltransferase
UDP-glucose:p-hydroxyphenylacetothiohydroximate S-beta-D-glucosyltransferase (rxn14194): UDP-glucose + p-Hydroxyphenylacetothiohydroximate <=> UDP + p-Hydroxybenzyldesulphoglucosinolate. EC 2.4.1.195; KEGG R08661; MetaCyc RXN-18761; also called UDP-glucose:p-hydroxyphenylacetothiohydroximateS-beta-D-glucosyltransferase
UDP-glucose:thiohydroximate S-beta-D-glucosyltransferase (rxn14355): UDP-glucose + Thiohydroximate <=> UDP + H+ + Desulfoglucosinolate. EC 2.4.1.195; KEGG R08687
UDP-glucose:N-hydroxy-2-phenylethanethioamide S-beta-D-glucosyltransferase (rxn17554): Phenylthioacetohydroximate + UDP-GLUCOSE <=> UDP + Desulfoglucotropeolin. EC 2.4.1.195; MetaCyc 2.4.1.195-RXN; also called N-hydroxythioamide S-beta-glucosyltransferase; UDP-glucose:thiohydroximate S-beta-D-glucosyltransferase; UDPG:thiohydroximate glucosyltransferase; desulfoglucosinolate-uridine diphosphate glucosyltransferase
RXN-1442.c (rxn23705): Indolylmethylthiohydroximate + UDP-GLUCOSE <=> UDP + Indolylmethyl-desulfoglucosinolate. EC 2.4.1.195; MetaCyc RXN-1442
RXN-2208.c (rxn23783): 4-Methylthiobutylthiohydroximate + UDP-GLUCOSE => UDP + 3-Methylthiopropyl-desulfoglucosinolate. EC 2.4.1.195; MetaCyc RXN-2208
RXNQT-4324.c (rxn27046): 5-methylthiopentylhydroximate + UDP-GLUCOSE => UDP + 4-Methylthiobutyl-desulfoglucosinolate. EC 2.4.1.195; MetaCyc RXNQT-4324
RXNQT-4325.c (rxn27048): 6-methylthiohexylhydroximate + UDP-GLUCOSE => UDP + 5-methylthiopentyldesulfoglucosinolate. EC 2.4.1.195; MetaCyc RXNQT-4325
RXNQT-4326.c (rxn27050): 7-methylthioheptylhydroximate + UDP-GLUCOSE => UDP + 6-methylthiohexyldesulfoglucosinolate. EC 2.4.1.195; MetaCyc RXNQT-4326
RXNQT-4327.c (rxn27052): 8-methylthiooctylhydroximate + UDP-GLUCOSE => UDP + 7-methylthioheptyldesulfoglucosinolate. EC 2.4.1.195; MetaCyc RXNQT-4327
RXNQT-4328.c (rxn27054): 9-methylthiononylhydroximate + UDP-GLUCOSE => UDP + 8-methylthiooctyldesulfoglucosinolate. EC 2.4.1.195; MetaCyc RXNQT-4328
RXNQT-4324.c.metaexp.CPD-12575 (rxn37539): UDP-glucose + 5-methylthiopentylhydroximate => UDP + 4-Methylthiobutyl-desulfoglucosinolate. EC 2.4.1.195; MetaCyc RXNQT-4324
RXNQT-4325.c.metaexp.CPD-12575 (rxn37540): UDP-glucose + 6-methylthiohexylhydroximate => UDP + 5-methylthiopentyldesulfoglucosinolate. EC 2.4.1.195; MetaCyc RXNQT-4325
RXNQT-4326.c.metaexp.CPD-12575 (rxn37541): UDP-glucose + 7-methylthioheptylhydroximate => UDP + 6-methylthiohexyldesulfoglucosinolate. EC 2.4.1.195; MetaCyc RXNQT-4326
RXNQT-4327.c.metaexp.CPD-12575 (rxn37542): UDP-glucose + 8-methylthiooctylhydroximate => UDP + 7-methylthioheptyldesulfoglucosinolate. EC 2.4.1.195; MetaCyc RXNQT-4327
RXNQT-4328.c.metaexp.CPD-12575 (rxn37543): UDP-glucose + 9-methylthiononylhydroximate => UDP + 8-methylthiooctyldesulfoglucosinolate. EC 2.4.1.195; MetaCyc RXNQT-4328
UDP-glucose:nicotinate N-glucosyltransferase (rxn01263): UDP-glucose + Niacin <=> UDP + N-Glucosylnicotinate. EC 2.4.1.196; KEGG R01722; MetaCyc NICOTINATE-GLUCOSYLTRANSFERASE-RXN; Rhea 19437, 19438, 19439, 19440; also called UDP-glucose:nicotinic acid-N-glucosyltransferase; UDPglucose:nicotinate N-glucosyltransferase; nicotinate glucosyltransferase; uridine diphosphoglucose-nicotinate N-glucosyltransferase
uridine diphosphoglucose-nicotinate N-glucosyltransferase (rxn20275): Niacin + UDP-GLUCOSE <=> UDP + N-Glucosylnicotinate. EC 2.4.1.196; dG'0 0.3 +/- 0.8 kcal/mol (eQuilibrator); MetaCyc NICOTINATE-GLUCOSYLTRANSFERASE-RXN; also called UDP-glucose:nicotinate N-glucosyltransferase; UDP-glucose:nicotinic acid-N-glucosyltransferase; nicotinate glucosyltransferase
uridine diphosphoacetylglucosamine-oligosaccharide acetylglucosaminyltransferase (rxn17555): UDP-N-acetylglucosamine + O-mannopyranosyl-alpha-13-O-mannopyranos <=> UDP + H+ + CPD-13941. EC 2.4.1.197; MetaCyc 2.4.1.197-RXN; also called UDP-GlcNAc:oligosaccharide beta-N-acetylglucosaminyltransferase; UDP-N-acetyl-D-glucosamine:high-mannose-oligosaccharide 4-beta-N-acetylglucosaminyltransferase; UDP-N-acetyl-D-glucosamine:high-mannose-oligosaccharide beta-1,4-N-acetylglucosaminyltransferase; acetylglucosamine-oligosaccharide acetylglucosaminyltransferase
UDP-N-acetyl-D-glucosamine:phosphatidylinositol N-acetyl-D-glucosaminyltransferase (rxn06209): UDP-N-acetylglucosamine + 1-Phosphatidyl-myo-inositol <=> UDP + H+ + N-Acetyl-D-glucosaminylphosphatidylinositol. EC 2.4.1.198; KEGG R02654; also called N-acetyl-D-glucosaminyltransferase; UDP-N-acetyl-D-glucosamine:phosphatidylinositol
phosphatidylinositol N-acetylglucosaminyltransferase (rxn17556): UDP-N-acetylglucosamine + L-1-phosphatidyl-inositols <=> UDP + H+ + CPD-452. EC 2.4.1.198; MetaCyc 2.4.1.198-RXN; also called UDP-N-acetyl-D-glucosamine:1-phosphatidyl-1D-myo-inositol 6-(N-acetyl-alpha-D-glucosaminyl)transferase; UDP-N-acetyl-D-glucosamine:phosphatidylinositol N-acetyl-D-glucosaminyltransferase; uridine diphosphoacetylglucosamine alpha1,6-acetyl-D-glucosaminyltransferase
phosphatidylinositolglycan synthase family protein (rxn31282): UDP-N-acetylglucosamine + Phosphatidylinositol <=> UDP + G00143. EC 2.4.1.198; not balanced as written (CPDFORMERROR)
2.4.1.198-RXN.e (rxn37927): UDP-N-acetylglucosamine + L-1-phosphatidyl-inositols <=> UDP + H+ + CPD-452. EC 2.4.1.198; MetaCyc 2.4.1.198-RXN; also called UDP-N-acetyl-D-glucosamine:1-phosphatidyl-1D-myo-inositol 6-(N-acetyl-alpha-D-glucosaminyl)transferase; UDP-N-acetyl-D-glucosamine:phosphatidylinositol N-acetyl-D-glucosaminyltransferase; phosphatidylinositol N-acetylglucosaminyltransferase; uridine diphosphoacetylglucosamine alpha1,6-acetyl-D-glucosaminyltransferase; obsolete duplicate of rxn17556
R06046 (rxn07019): beta-D-Mannosylphosphodecaprenol + 1,6-alpha-D-Mannosyloligosaccharide <=> H+ + Decaprenol phosphate + 1,6-alpha-D-Mannosyl-1,6-alpha-D-mannosyloligosaccharide. EC 2.4.1.199; KEGG R06046
rxn07031 (rxn07031): Decaprenol phosphate => beta-D-Mannosylphosphodecaprenol. EC 2.4.1.199; MetaCyc 2.4.1.199-RXN; not balanced as written (MI:C:-6/H:-11/O:-5|CI:-1)
R06074 (rxn15574): beta-D-Mannosylphosphodecaprenol <=> Decaprenol phosphate + 1,6-alpha-D-Mannosyloligosaccharide. EC 2.4.1.199; KEGG R06074; not balanced as written (MI:C:18/H:30/O:16/R:1|CI:-1)
beta-D-mannosylphosphodecaprenol:(1->6)-alpha-D-mannosyloligosaccharide 6-alpha-D-mannosyltransferase (rxn17557): all-trans decaprenyl phosphate => beta-D-Mannosylphosphodecaprenol. EC 2.4.1.199; MetaCyc 2.4.1.199-RXN; also called beta-D-mannosylphosphodecaprenol:1,6-alpha-D-mannosyloligosaccharide 1,6-alpha-D-mannosyltransferase; beta-mannosylphosphodecaprenol-mannooligosaccharide 6-mannosyltransferase; mannosylphospholipid-methylmannoside alpha-1,6-mannosyltransferase; not balanced as written (MI:C:-6/H:-11/O:-5|CI:-1)
UDP-N-acetyl-D-glucosamine:2,6-bis(N-acetyl-beta-D-glucosaminyl)-alpha-D-mannosyl-glycoprotein 4-beta-N-acetyl-D-glucosaminyltransferase (rxn03177): UDP-N-acetylglucosamine + 2,6-Bis(N-acetyl-beta-D-glucosaminyl)-alpha-D-mannosyl-R <=> UDP + H+ + 2,4,6-Tris(N-acetyl-beta-D-glucosaminyl)-alpha-D-mannosyl-R. EC 2.4.1.201; KEGG R04642; also called 4-beta-N-acetyl-D-glucosaminyltransferase; UDP-N-acetyl-D-glucosamine:2,6-bis(N-acetyl-beta-D-glucosaminyl)-; alpha-D-mannosyl-glycoprotein
UDP-N-acetyl-D-glucosamine:2,6-bis(N-acetyl-beta-D-glucosaminyl)-alpha-D-mannosyl-glycoprotein 4-beta-N-acetyl-D-glucosaminyltransferase (rxn17558): UDP-N-acetylglucosamine + N-ACETYL-BETA-ETCETERA-MANNOSYL-R <=> UDP + N-ACETYL-BETA-D-GLUCOSAMINYL-ETCETERA-MA. EC 2.4.1.201; MetaCyc 2.4.1.201-RXN; also called GnTVI; N-acetylglucosaminyltransferase VI; N-glycosyl-oligosaccharide-glycoprotein N-acetylglucosaminyltransferase VI; alpha-1,6-mannosyl-glycoprotein 4-beta-N-acetylglucosaminyltransferase; not balanced as written (MI:C:-3/H:-4/N:-1/O:-2/R:-2|CI:-1)
unnamed reaction (rxn43680): UDP-N-acetylglucosamine + 24-26-N-linked-Glycan <=> UDP + H+ + 24-246-N-linked-Glycan. EC 2.4.1.201; MetaCyc 2.4.1.201-RXN
UDPglucose:2,4-dihydroxy-7-methoxy-2H-1,4-benzoxazin-3(4H)-one 2-D-glucosyltransferase (rxn03144): UDP-glucose + DIMBOA <=> UDP + H+ + DIMBOA glucoside. EC 2.4.1.202; KEGG R04579; also called 2-D-glucosyltransferase; UDPglucose:2,4-dihydroxy-7-methoxy-2H-1,4-benzoxazin-3(4H)-one
UDP-glucose:DIBOA 2-D-glucosyltransferase (rxn05135): UDP-glucose + DIBOA <=> UDP + H+ + DIBOA-glucoside. EC 2.4.1.202; dG'0 -1.4 +/- 0.6 kcal/mol (eQuilibrator); KEGG R07426
UDPglucose:2,4-dihydroxy-7-methoxy-2H-1,4-benzoxazin-3(4H)-one 2-D-glucosyltransferase (rxn15476): UDP-glucose + DIMBOA <=> UDP + H+ + (2R)-2-beta-D-Glucopyranosyloxy-4-hydroxy-7-methoxy-(2H)-1,4-benzoxazin-3(4H)-one. EC 2.4.1.202; KEGG R04579; Rhea 15541, 15542, 15543, 15544
2,4-dihydrozy-2H-1,4-benzoxazin-3(4H)-one 2-D-glucosyltransferase (rxn24225): DIBOA + UDP-GLUCOSE <=> UDP + H+ + (2R)-4-hydroxy-3-oxo-3,4-dihydro-2H-1,4-benzoxazin-2-yl beta-D-glucopyranoside. EC 2.4.1.202; dG'0 -2.1 +/- 0.5 kcal/mol (eQuilibrator); MetaCyc RXN-7021
uridine diphosphoglucose-2,4-dihydroxy-7-methoxy-2H-1,4-benzoxazin-3(4H)-one 2-glucosyltransferase (rxn24227): DIMBOA + UDP-GLUCOSE <=> UDP + H+ + (2R)-4-hydroxy-7-methoxy-3-oxo-3,4-dihydro-2H-1,4-benzoxazin-2-yl beta-D-glucopyranoside. EC 2.4.1.202; MetaCyc RXN-7022; also called 2,4-dihydroxy-7-methoxy-2H-1,4-benzoxazin-3(4H)-one 2-D-glucosyltransferase; UDP-glucose:2,4-dihydroxy-7-methoxy-2H-1,4-benzoxazin-3(4H)-one 2-D-glucosyltransferase
uridine diphosphoglucose-2,4-dihydroxy-7-methoxy-2H-1,4-benzoxazin-3(4H)-one 2-glucosyltransferase (rxn24228): UDP-glucose + DIMBOA <=> UDP + H+ + (2R)-4-hydroxy-7-methoxy-3-oxo-3,4-dihydro-2H-1,4-benzoxazin-2-yl beta-D-glucopyranoside. EC 2.4.1.202; MetaCyc RXN-7022; also called 2,4-dihydroxy-7-methoxy-2H-1,4-benzoxazin-3(4H)-one 2-D-glucosyltransferase; UDP-glucose:2,4-dihydroxy-7-methoxy-2H-1,4-benzoxazin-3(4H)-one 2-D-glucosyltransferase
2,4-dihydrozy-2H-1,4-benzoxazin-3(4H)-one 2-D-glucosyltransferase (rxn37276): UDP-glucose + DIBOA <=> UDP + H+ + (2R)-4-hydroxy-3-oxo-3,4-dihydro-2H-1,4-benzoxazin-2-yl beta-D-glucopyranoside. EC 2.4.1.202; dG'0 -1.4 +/- 0.6 kcal/mol (eQuilibrator); MetaCyc RXN-7021
UDPglucose:zeatin O-beta-D-glucosyltransferase (rxn01527): UDP-glucose + Zeatin <=> UDP + H+ + O-beta-D-Glucosylzeatin. EC 2.4.1.203; dG'0 -3.0 +/- 0.6 kcal/mol (eQuilibrator); KEGG R02118; MetaCyc RXN-4723; Rhea 23224, 23225, 23226, 23227; also called UDP-glucose:trans-zeatin O-beta-D-glucosyltransferase; trans-zeatin O-beta-D-glucosyltransferase; uridine diphosphoglucose-zeatin O-glucosyltransferase; zeatin O-beta-D-glucosyltransferase
zeatin O-glucosyltransferase (rxn23980): Zeatin + UDP-GLUCOSE <=> UDP + H+ + O-beta-D-Glucosylzeatin. EC 2.4.1.203; dG'0 -3.6 +/- 0.5 kcal/mol (eQuilibrator); MetaCyc RXN-4723; also called UDP-glucose:trans-zeatin O-beta-D-glucosyltransferase; trans-zeatin O-beta-D-glucosyltransferase; uridine diphosphoglucose-zeatin O-glucosyltransferase; zeatin O-beta-D-glucosyltransferase
RXN-4723.n (rxn28297): Zeatin + UDP-GLUCOSE <=> UDP + H+ + O-beta-D-Glucosylzeatin. EC 2.4.1.203; dG'0 -3.6 +/- 0.5 kcal/mol (eQuilibrator); MetaCyc RXN-4723; also called UDP-glucose:trans-zeatin O-beta-D-glucosyltransferase; trans-zeatin O-beta-D-glucosyltransferase; uridine diphosphoglucose-zeatin O-glucosyltransferase; zeatin O-beta-D-glucosyltransferase; obsolete duplicate of rxn23980, rxn38376
RXN-4723.n.araexp.CPD-12575 (rxn37776): UDP-glucose + Zeatin <=> UDP + H+ + O-beta-D-Glucosylzeatin. EC 2.4.1.203; dG'0 -3.0 +/- 0.6 kcal/mol (eQuilibrator); KEGG R02118; MetaCyc RXN-4723; Rhea 23224, 23225, 23226, 23227; also called UDP-glucose:trans-zeatin O-beta-D-glucosyltransferase; UDPglucose:zeatin O-beta-D-glucosyltransferase; trans-zeatin O-beta-D-glucosyltransferase; uridine diphosphoglucose-zeatin O-glucosyltransferase; obsolete duplicate of rxn01527, rxn38377
RXN-4723.e (rxn38376): Zeatin + UDP-GLUCOSE <=> UDP + H+ + O-beta-D-Glucosylzeatin. EC 2.4.1.203; dG'0 -3.6 +/- 0.5 kcal/mol (eQuilibrator); MetaCyc RXN-4723; also called UDP-glucose:trans-zeatin O-beta-D-glucosyltransferase; trans-zeatin O-beta-D-glucosyltransferase; uridine diphosphoglucose-zeatin O-glucosyltransferase; zeatin O-beta-D-glucosyltransferase; obsolete duplicate of rxn23980, rxn28297
RXN-4723.e.maizeexp.CPD-12575 (rxn38377): UDP-glucose + Zeatin <=> UDP + H+ + O-beta-D-Glucosylzeatin. EC 2.4.1.203; dG'0 -3.0 +/- 0.6 kcal/mol (eQuilibrator); KEGG R02118; MetaCyc RXN-4723; Rhea 23224, 23225, 23226, 23227; also called UDP-glucose:trans-zeatin O-beta-D-glucosyltransferase; UDPglucose:zeatin O-beta-D-glucosyltransferase; trans-zeatin O-beta-D-glucosyltransferase; uridine diphosphoglucose-zeatin O-glucosyltransferase; obsolete duplicate of rxn01527, rxn37776
UDPgalactose:galactogen beta-1,6-D-galactosyltransferase (rxn06452): UDP-galactose + Galactogen <=> UDP + H+ + 1,6-beta-D-Galactosylgalactogen. EC 2.4.1.205; KEGG R03679; also called UDP-alpha-D-galactose:galactogen 6-beta-D-galactosyltransferase
unnamed reaction (rxn42474): UDP => UDP-D-galactopyranose. EC 2.4.1.205; MetaCyc 2.4.1.205-RXN; not balanced as written (MI:C:-6/H:-11/O:-5|CI:-1)
UDP-N-acetyl-D-glucosamine:D-galactosyl-1,4-beta-D-glucosylceramide beta-1,3-acetylglucosaminyltransferase (rxn03099): UDP-N-acetylglucosamine + LacCer <=> UDP + H+ + Ceramidetrihexoside. EC 2.4.1.206; KEGG R04493; Rhea 13905, 13906, 13907, 13908; also called UDP-N-acetyl-D-glucosamine:D-galactosyl-1,4-beta-D-glucosylceramide; beta-1,3-acetylglucosaminyltransferase
lactosylceramide beta-acetylglucosaminyltransferase (rxn17559): UDP-N-acetylglucosamine + Lactosyl-Ceramides <=> UDP + H+ + Ceramidetrihexoside. EC 2.4.1.206; MetaCyc 2.4.1.206-RXN; also called LA2 synthase; UDP-N-acetyl-D-glucosamine:D-galactosyl-1,4-beta-D-glucosylceramide beta-1,3-acetylglucosaminyltransferase; UDP-N-acetyl-D-glucosamine:beta-D-galactosyl-(1->4)-beta-D-glucosyl(1&harr,1)ceramide 3-beta-N-acetylglucosaminyltransferase; UDP-N-acetyl-D-glucosamine:beta-D-galactosyl-(1->4)-beta-D-glucosyl-(1&harr,1)-ceramide 3-beta-N-acetylglucosaminyltransferase